Reaction: D-maltose + 4-nitrophenol = p-Nitrophenylmaltoside + H2O
Not balanced or not checked.
Compounds:
- D-maltose (MNXM1106000; chebi:17306), C12H22O11, charge 0, SMILES OC[C@H]1O[C@H](O[C@H]2[C@H](O)[C@@H](O)C(O)O[C@@H]2CO)[C@H](O)[C@@H](O)[C@@H]1O
- 4-nitrophenol (MNXM526; chebi:57917), C6H4NO3, charge -1, SMILES O=[N+]([O-])C1=CC=C([O-])C=C1
- p-Nitrophenylmaltoside (MNXM168805; sabiorkM:27941)
- H2O (WATER; mnx:WATER), H2O, charge 0, SMILES [H]O[H]

The same reaction in each source database:
- SABIO-RK: H2O + p-Nitrophenylmaltoside = Maltose + p-Nitrophenol

Names: alpha-amylase
EC numbers: 3.2.1.1 (alpha-amylase)
Source identifiers: SABIO-RK 12721
MetaNetX MNXR131467
